phosphatidylethanolamine biosynthesis III (MetaCyc pathway; reactions matched in BKMS-react)

1. L-1-phosphatidylethanolamine + L-serine = L-1-phosphatidylserine + ethanolamine
   enzyme: L-serine-phosphatidylethanolamine phosphatidyltransferase (EC 2.7.8.29) [Homo sapiens PTDSS1, PTDSS2; Mus musculus Ptdss1, Ptdss2; Arabidopsis thaliana PSS1]
   note: natural substrates, generic
   ids: KEGG R07376; MetaCyc RXN-1382; BRENDA BR49243
Gene names in square brackets are Swiss-Prot proteins with that EC number.